Organism: Pseudoalteromonas translucida (strain TAC 125)

Sub-pathway: glycine from L-serine
Step 1 of 1: Serine hydroxymethyltransferase, gene glyA (PSHAa2376), UniProt Q3II23, EC 2.1.2.1
  (6R)-5,10-methylene-5,6,7,8-tetrahydrofolate + glycine + H2O = (6S)-5,6,7,8-tetrahydrofolate + L-serine [RHEA:15481]
  Cofactors: pyridoxal 5'-phosphate
  Location: Cytoplasm
  Evidence for the pathway: by sequence model

Pathway: glycine biosynthesis (amino-acid biosynthesis) in Pseudoalteromonas translucida (strain TAC 125).
